Glycan: (Gal)1 (GlcNAc)1 (S)1
KEGG glycan G01391

Properties
  Mass: 463.4
  Composition: (Gal)1 (GlcNAc)1 (S)1

Pathways
  Glycosaminoglycan degradation (map00531)
  Metabolic pathways (map01100)

Modules
  Keratan sulfate degradation (M00079)
